Reaction: erythritol [side 1] + H(+) [side 1] + ADP [side 1] + phosphate [side 1] = erythritol [side 2] + ATP [side 1] + H2O [side 1]
Mass and charge balanced. Transport between compartments.
Compounds:
- erythritol (MNXM1371602; chebi:17113), C4H10O4, charge 0, SMILES OC[C@@H](O)[C@@H](O)CO
- H(+) (MNXM1; mnx:PROTON), H, charge 1, SMILES [H+]
- ADP (MNXM40333; chebi:456216), C10H12N5O10P2, charge -3, SMILES NC1=NC=NC2=C1N=CN2[C@@H]1O[C@H](COP(=O)([O-])OP(=O)([O-])[O-])[C@@H](O)[C@H]1O
- phosphate (MNXM9; chebi:43474), HO4P, charge -2, SMILES [H]OP(=O)([O-])[O-]
- ATP (MNXM3; chebi:30616), C10H12N5O13P3, charge -4, SMILES NC1=NC=NC2=C1N=CN2[C@@H]1O[C@H](COP(=O)([O-])OP(=O)([O-])OP(=O)([O-])[O-])[C@@H](O)[C@H]1O
- H2O (WATER; mnx:WATER), H2O, charge 0, SMILES [H]O[H]

The same reaction in each source database:
- MetaCyc: erythritol [outside] + ATP [inside] + H2O [inside] => erythritol [inside] + ADP [inside] + phosphate [inside] + H+ [inside]
- ModelSEED: H2O [inside] + ATP [inside] + Phycite [outside] = ADP [inside] + Phosphate [inside] + H+ [inside] + Phycite [inside]

Names: TRANS-RXNAVI-26732.ce.brachyexp.ERYTHRITOL_ERYTHRITOL
EC numbers: 7.5.2
Source identifiers: MetaCyc TRANS-RXN-462, ModelSEED rxn29767
MetaNetX MNXR178987
